A lipid-related gene of Arabidopsis thaliana (LIPID MAPS Proteome Database).

EC Number: 2.3.1.75
Catalytic Activity: Acyl-CoA + a long-chain alcohol = CoA + a long-chain ester.
Function: Catalyzes the final step in the synthesis of long-chain linear esters (waxes). {ECO:0000250}.
Similarity: Belongs to the wax synthase family. {ECO:0000305}.
Subcellular Location: Membrane {ECO:0000305}; Multi-pass membrane protein {ECO:0000305}.
BioCyc pathways: cuticular wax biosynthesis; wax esters biosynthesis I
GO function: long-chain-alcohol O-fatty-acyltransferase activity (IEA)
GO process: lipid metabolic process (IEA)
GO component: integral component of membrane (IEA)
Domains: Wax synthase

This is AT5G55320, putative long-chain-alcohol O-fatty-acyltransferase 7 (Arabidopsis thaliana).